KRTAP10-9 (Homo sapiens): relations recorded in Comparative Toxicogenomics Database
This database curates links between chemicals and genes. Its gene-to-gene pairs are inferred by rule, often only because both genes are linked to the same chemical, so the cited papers may not show a direct effect.

KRTAP10-9 is affected by CGP 52608 [PMID 28238834]; benzo[a]pyrene [PMID 27901495].
KRTAP10-9 is in a complex with RORA.